Reaction: a 2'-deoxyribonucleoside 5'-phosphate + Nucleoside = Nucleoside 3'-phosphate + a 2'-deoxyribonucleoside
Not balanced or not checked.
Compounds:
- a 2'-deoxyribonucleoside 5'-phosphate (MNXM6057; chebi:65317), C5H8O6P*, charge -2, SMILES [*][C@H]1C[C@H](O)[C@@H](COP(=O)([O-])[O-])O1
- Nucleoside (MNXM730843; keggC:C00801), C5H9O4*, charge 0, SMILES [*][C@@H]1O[C@H](CO)[C@@H](O)[C@H]1O
- Nucleoside 3'-phosphate (MNXM726504; keggC:C03419), C5H10O7P*, charge 0, SMILES [*][C@@H]1O[C@H](CO)[C@@H](OP(=O)(O)O)[C@H]1O
- a 2'-deoxyribonucleoside (MNXM734511; chebi:18274), C5H9O3*, charge 0, SMILES [*][C@H]1C[C@H](O)[C@@H](CO)O1

The same reaction in each source database:
- KEGG: Nucleoside + Deoxynucleoside 5'-phosphate <=> Deoxynucleoside + Nucleoside 3'-phosphate

Names: nucleoside phosphotransferase
EC numbers: 2.7.1.77 (nucleoside phosphotransferase)
Source identifiers: KEGG R05304
MetaNetX MNXR149183
